Functional roles, each with the reactions it catalyses.

Phosphatidate cytidylyltransferase (EC 2.7.7.41)
  CTP + 1,2-didodecanoyl-sn-glycerol 3-phosphate <=> PPi + CDP-1,2-didodecanoylglycerol (rxn08306)
  CTP + 1,2-ditetradecanoyl-sn-glycerol 3-phosphate <=> PPi + CDP-1,2-ditetradecanoylglycerol (rxn08307)
  CTP + 1,2-ditetradec-7-enoyl-sn-glycerol 3-phosphate <=> PPi + CDP-1,2-ditetradec-7-enoylglycerol (rxn08308)
  CTP + 1,2-dihexadecanoyl-sn-glycerol 3-phosphate <=> PPi + CDP-1,2-dihexadecanoylglycerol (rxn08309)
  CTP + 1,2-dihexadec-9-enoyl-sn-glycerol 3-phosphate <=> PPi + CDP-1,2-dihexadec-9-enoylglycerol (rxn08310)
  CTP + 1,2-dioctadecanoyl-sn-glycerol 3-phosphate <=> PPi + CDP-1,2-dioctadecanoylglycerol (rxn08311)
  CTP + 1,2-dioctadec-11-enoyl-sn-glycerol 3-phosphate <=> PPi + CDP-1,2-dioctadec-11-enoylglycerol (rxn08312)
  CTP + 1,2-diisoheptadecanoyl-sn-glycerol 3-phosphate <=> PPi + CDP-1,2-diisoheptadecanoylglycerol (rxn10220)
  CTP + 1,2-dianteisoheptadecanoyl-sn-glycerol 3-phosphate <=> PPi + CDP-1,2-dianteisoheptadecanoylglycerol (rxn10221)
  CTP + 1,2-diisotetradecanoyl-sn-glycerol 3-phosphate <=> PPi + CDP-1,2-diisotetradecanoylglycerol (rxn10222)
  CTP + 1,2-diisopentadecanoyl-sn-glycerol 3-phosphate <=> PPi + CDP-1,2-diisopentadecanoylglycerol (rxn10223)
  CTP + 1,2-dianteisopentadecanoyl-sn-glycerol 3-phosphate <=> PPi + CDP-1,2-dianteisopentadecanoylglycerol (rxn10224)
  CTP + 1,2-diisohexadecanoyl-sn-glycerol 3-phosphate <=> PPi + CDP-1,2-diisohexadecanoylglycerol (rxn10225)
CDP-diacylglycerol--glycerol-3-phosphate 3-phosphatidyltransferase (EC 2.7.8.5)
  Glycerol-3-phosphate + CDP-1,2-didodecanoylglycerol <=> CMP + Phosphatidylglycerophosphate didodecanoyl (rxn09108)
  Glycerol-3-phosphate + CDP-1,2-ditetradecanoylglycerol <=> CMP + Phosphatidylglycerophosphate ditetradecanoyl (rxn09109)
  Glycerol-3-phosphate + CDP-1,2-ditetradec-7-enoylglycerol <=> CMP + Phosphatidylglycerophosphate ditetradec-7-enoyl (rxn09110)
  Glycerol-3-phosphate + CDP-1,2-dihexadecanoylglycerol <=> CMP + Phosphatidylglycerophosphate dihexadecanoyl (rxn09111)
  Glycerol-3-phosphate + CDP-1,2-dihexadec-9-enoylglycerol <=> CMP + Phosphatidylglycerophosphate dihexadec-9-enoyl (rxn09112)
  Glycerol-3-phosphate + CDP-1,2-dioctadecanoylglycerol <=> CMP + Phosphatidylglycerophosphate dioctadecanoyl (rxn09113)
  Glycerol-3-phosphate + CDP-1,2-dioctadec-11-enoylglycerol <=> CMP + Phosphatidylglycerophosphate dioctadec-11-enoyl (rxn09114)
  Glycerol-3-phosphate + CDP-1,2-diisoheptadecanoylglycerol <=> CMP + Diisoheptadecanoylphosphatidylglycerophosphate (rxn10259)
  Glycerol-3-phosphate + CDP-1,2-dianteisoheptadecanoylglycerol <=> CMP + Dianteisoheptadecanoylphosphatidylglycerophosphate (rxn10260)
  Glycerol-3-phosphate + CDP-1,2-diisotetradecanoylglycerol <=> CMP + Diisotetradecanoylphosphatidylglycerophosphate (rxn10261)
  Glycerol-3-phosphate + CDP-1,2-diisopentadecanoylglycerol <=> CMP + Diisopentadecanoylphosphatidylglycerophosphate (rxn10262)
  Glycerol-3-phosphate + CDP-1,2-dianteisopentadecanoylglycerol <=> CMP + Dianteisopentadecanoylphosphatidylglycerophosphate (rxn10263)
  Glycerol-3-phosphate + CDP-1,2-diisohexadecanoylglycerol <=> CMP + Diisohexadecanoylphosphatidylglycerophosphate (rxn10264)

The SEED subsystem above is CBSS-316407.3.peg.1371.
Class: Clustering-based subsystems > Hypothetical lipase related to Phosphatidate metabolism